MetaCyc pathway class: Fatty Acid and Lipid Biosynthesis

ModelSEED biochemistry holds 1497 reactions in this class.

Narrower classes: α-Linolenate Biosynthesis; γ-Linolenate Biosynthesis; (5Z)-dodecenoate Biosynthesis; Arachidonate Biosynthesis; Cardiolipin Biosynthesis; CDP-diacylglycerol Biosynthesis; Choline Biosynthesis; Conjugated Fatty Acid Biosynthesis; Cyclopropane Fatty Acid Biosynthesis; Docosahexaenoate Biosynthesis; Epoxylated Fatty Acid Biosynthesis; Ergosterol Biosynthesis; Fatty Acid Biosynthesis; Fatty Acid Containing acetylenic bond Biosynthesis; Glycolipid Biosynthesis; Hydroxylated Fatty Acid Biosynthesis; Icosapentaenoate Biosynthesis; Iso-bile Acid Biosynthesis; Linoleate Biosynthesis; Oleate Biosynthesis; Palmitate Biosynthesis; Palmitoleate Biosynthesis; Phosphatidylcholine Biosynthesis; Phosphatidylethanolamine Biosynthesis; Phosphatidylglycerol Biosynthesis; Phosphatidylinositol Biosynthesis; Phosphatidylserine Biosynthesis; Phospholipid Biosynthesis; Polyunsaturated Fatty Acid Biosynthesis; Sphingolipid Biosynthesis; Stearate Biosynthesis; Sterol Biosynthesis; Unsaturated Fatty Acid Biosynthesis; Vernolate Biosynthesis

Pathways whose reactions all fall in this class (212):
- α-diglucosyldiacylglycerol biosynthesis (4 reactions)
- α-eleostearate biosynthesis (2 reactions)
- α-linolenate biosynthesis I (plants and red algae) (3 reactions)
- α-linolenate biosynthesis II (cyanobacteria) (1 reactions)
- β-D-mannosyl phosphomycoketide biosynthesis (4 reactions)
- γ-linolenate biosynthesis I (plants) (2 reactions)
- γ-linolenate biosynthesis II (animals) (3 reactions)
- γ-linolenate biosynthesis III (cyanobacteria) (1 reactions)
- (4Z,7Z,10Z,13Z,16Z)-docosa-4,7,10,13,16-pentaenoate biosynthesis II (4-desaturase) (5 reactions)
- (4Z,7Z,10Z,13Z,16Z)-docosapentaenoate biosynthesis (6-desaturase) (13 reactions)
- (5Z)-dodecenoate biosynthesis I (7 reactions)
- (5Z)-dodecenoate biosynthesis II (7 reactions)
- (5Z)-icosenoate biosynthesis (2 reactions)
- (7Z,10Z,13Z)-hexadecatrienoate biosynthesis (3 reactions)
- (Kdo)2-lipid A biosynthesis I (2 reactions)
- 10,13-epoxy-11-methyl-octadecadienoate biosynthesis (2 reactions)
- 1D-myo-inositol hexakisphosphate biosynthesis II (mammalian) (5 reactions)
- 3-phosphoinositide biosynthesis (9 reactions)
- 4-hydroxybenzoate biosynthesis II (bacteria) (1 reactions)
- 5-hexynoate biosynthesis (3 reactions)
- 7-dehydroporiferasterol biosynthesis (10 reactions)
- acyl-[acyl-carrier protein] thioesterase pathway (1 reactions)
- acyl-CoA hydrolysis (1 reactions)
- allopregnanolone biosynthesis (2 reactions)
- arachidonate biosynthesis I (6-desaturase, lower eukaryotes) (14 reactions)
- arachidonate biosynthesis II (bacteria) (1 reactions)
- arachidonate biosynthesis III (6-desaturase, mammals) (12 reactions)
- arachidonate biosynthesis IV (8-detaturase, lower eukaryotes) (8 reactions)
- arachidonate biosynthesis V (8-detaturase, mammals) (6 reactions)
- archaetidylinositol biosynthesis (12 reactions)
- archaetidylserine and archaetidylethanolamine biosynthesis (13 reactions)
- bile acid biosynthesis, neutral pathway (42 reactions)
- biotin-carboxyl carrier protein assembly (8 reactions)
- calendate biosynthesis (2 reactions)
- cardenolide biosynthesis (3 reactions)
- cardenolide glucosides biosynthesis (7 reactions)
- cardiolipin and phosphatidylethanolamine biosynthesis (Xanthomonas) (29 reactions)
- cardiolipin biosynthesis I (9 reactions)
- cardiolipin biosynthesis II (9 reactions)
- cardiolipin biosynthesis III (9 reactions)
- CDP-archaeol biosynthesis (8 reactions)
- CDP-diacylglycerol biosynthesis I (14 reactions)
- CDP-diacylglycerol biosynthesis II (9 reactions)
- CDP-diacylglycerol biosynthesis III (10 reactions)
- ceramide de novo biosynthesis (5 reactions)
- ceramide phosphoethanolamine biosynthesis (1 reactions)
- cholesterol biosynthesis I (52 reactions)
- cholesterol biosynthesis II (via 24,25-dihydrolanosterol) (52 reactions)
- cholesterol biosynthesis III (via desmosterol) (50 reactions)
- choline biosynthesis I (6 reactions)
- choline biosynthesis II (3 reactions)
- choline biosynthesis III (3 reactions)
- cis-vaccenate biosynthesis (6 reactions)
- CMP-3-deoxy-D-manno-octulosonate biosynthesis (7 reactions)
- crepenynate biosynthesis (4 reactions)
- cuticular wax biosynthesis (9 reactions)
- cutin biosynthesis (21 reactions)
- cyclopropane fatty acid (CFA) biosynthesis (1 reactions)
- D-myo-inositol (1,3,4)-trisphosphate biosynthesis (3 reactions)
- D-myo-inositol (1,4,5)-trisphosphate biosynthesis (6 reactions)
- D-myo-inositol (1,4,5,6)-tetrakisphosphate biosynthesis (4 reactions)
- D-myo-inositol (3,4,5,6)-tetrakisphosphate biosynthesis (4 reactions)
- D-myo-inositol-5-phosphate metabolism (4 reactions)
- diacylglycerol and triacylglycerol biosynthesis (16 reactions)
- diacylglycerol biosynthesis (PUFA enrichment in oilseed) (1 reactions)
- diacylglyceryl-N,N,N-trimethylhomoserine biosynthesis (2 reactions)
- dicranin biosynthesis (8 reactions)
- dimorphecolate biosynthesis (6 reactions)
- dimycocerosyl phthiocerol biosynthesis (4 reactions)
- dimycocerosyl triglycosyl phenolphthiocerol biosynthesis (11 reactions)
- docosahexaenoate biosynthesis I (lower eukaryotes) (8 reactions)
- docosahexaenoate biosynthesis II (bacteria) (1 reactions)
- docosahexaenoate biosynthesis III (6-desaturase, mammals) (14 reactions)
- docosahexaenoate biosynthesis IV (4-desaturase, mammals) (6 reactions)
- dolichol and dolichyl phosphate biosynthesis (4 reactions)
- Epidermal Structures (30 reactions)
- epoxysqualene biosynthesis (5 reactions)
- ergosterol biosynthesis I (7 reactions)
- ergosterol biosynthesis II (8 reactions)
- fatty acid biosynthesis (plant mitochondria) (6 reactions)
- fatty acid biosynthesis initiation I (5 reactions)
- fatty acid biosynthesis initiation II (3 reactions)
- fatty acid biosynthesis initiation III (2 reactions)
- fatty acid elongation -- saturated (11 reactions)
- fatty acid salvage (6 reactions)
- fatty acids biosynthesis (yeast) (2 reactions)
- gala-series glycosphingolipids biosynthesis (6 reactions)
- galactolipid biosynthesis I (27 reactions)
- galactolipid biosynthesis II (23 reactions)
- ganglio-series glycosphingolipids biosynthesis (26 reactions)
- geranyl diphosphate biosynthesis (1 reactions)
- globo-series glycosphingolipids biosynthesis (13 reactions)
- glucosylglycerol biosynthesis (10 reactions)
- glycolipid desaturation (56 reactions)
- gondoate biosynthesis (anaerobic) (4 reactions)
- hydroxylated fatty acid biosynthesis (plants) (23 reactions)
- icosapentaenoate biosynthesis I (lower eukaryotes) (10 reactions)
- icosapentaenoate biosynthesis II (6-desaturase, mammals) (7 reactions)
- icosapentaenoate biosynthesis III (8-desaturase, mammals) (10 reactions)
- icosapentaenoate biosynthesis IV (bacteria) (1 reactions)
- icosapentaenoate biosynthesis V (8-desaturase, lower eukaryotes) (11 reactions)
- icosapentaenoate biosynthesis VI (fungi) (2 reactions)
- inositol diphosphates biosynthesis (9 reactions)
- iso-bile acids biosynthesis I (4 reactions)
- iso-bile acids biosynthesis II (4 reactions)
- juniperonate biosynthesis (9 reactions)
- Kdo transfer to lipid IVA I (2 reactions)
- lacto-series glycosphingolipids biosynthesis (11 reactions)
- lanosterol biosynthesis (1 reactions)
- linoleate biosynthesis I (plants) (6 reactions)
- linoleate biosynthesis II (animals) (3 reactions)
- linoleate biosynthesis III (cyanobacteria) (1 reactions)
- Lipid A-core biosynthesis (E. coli K-12) (16 reactions)
- lipid IVA biosynthesis (6 reactions)
- long-chain fatty acid activation (7 reactions)
- methylerythritol phosphate pathway I (15 reactions)
- mevalonate pathway I (8 reactions)
- monoacylglycerol metabolism (yeast) (4 reactions)
- mycobacterial sulfolipid biosynthesis (9 reactions)
- mycolate biosynthesis (238 reactions)
- neolacto-series glycosphingolipids biosynthesis (17 reactions)
- octanoyl-[acyl-carrier protein] biosynthesis (mitochondria, yeast) (10 reactions)
- oleate biosynthesis I (plants) (4 reactions)
- oleate biosynthesis II (animals and fungi) (2 reactions)
- oleate biosynthesis III (cyanobacteria) (3 reactions)
- oleate biosynthesis IV (anaerobic) (14 reactions)
- ornithine lipid biosynthesis (2 reactions)
- p-HBAD biosynthesis (9 reactions)
- palmitate biosynthesis I (animals and fungi) (31 reactions)
- palmitate biosynthesis II (bacteria and plants) (31 reactions)
- palmitoleate biosynthesis I (from (5Z)-dodec-5-enoate) (12 reactions)
- palmitoleate biosynthesis II (plants and bacteria) (3 reactions)
- palmitoleate biosynthesis III (cyanobacteria) (2 reactions)
- petroselinate biosynthesis (7 reactions)
- phenolphthiocerol biosynthesis (23 reactions)
- phosphatidate biosynthesis (yeast) (5 reactions)
- phosphatidate metabolism, as a signaling molecule (6 reactions)
- phosphatidylcholine acyl editing (10 reactions)
- phosphatidylcholine biosynthesis I (4 reactions)
- phosphatidylcholine biosynthesis II (5 reactions)
- phosphatidylcholine biosynthesis III (5 reactions)
- phosphatidylcholine biosynthesis IV (5 reactions)
- phosphatidylcholine biosynthesis V (3 reactions)
- phosphatidylcholine biosynthesis VI (2 reactions)
- phosphatidylcholine biosynthesis VII (2 reactions)
- phosphatidylethanolamine biosynthesis I (27 reactions)
- phosphatidylethanolamine biosynthesis II (5 reactions)
- phosphatidylethanolamine biosynthesis III (24 reactions)
- phosphatidylglycerol biosynthesis I (plastidic) (17 reactions)
- phosphatidylglycerol biosynthesis II (non-plastidic) (22 reactions)
- phosphatidylinositol biosynthesis I (bacteria) (4 reactions)
- phosphatidylinositol biosynthesis II (eukaryotes) (2 reactions)
- phosphatidylinositol mannoside biosynthesis (11 reactions)
- phosphatidylserine biosynthesis I (1 reactions)
- phosphatidylserine biosynthesis II (24 reactions)
- phospholipid desaturation (42 reactions)
- phospholipid remodeling (phosphatidate, yeast) (2 reactions)
- phospholipid remodeling (phosphatidylcholine, yeast) (3 reactions)
- phospholipid remodeling (phosphatidylethanolamine, yeast) (4 reactions)
- phthiocerol biosynthesis (8 reactions)
- pinolenate and coniferonate biosynthesis (2 reactions)
- plant sterol biosynthesis (57 reactions)
- plasmalogen biosynthesis (20 reactions)
- poly-hydroxy fatty acids biosynthesis (22 reactions)
- polyacyltrehalose biosynthesis (7 reactions)
- punicate biosynthesis (2 reactions)
- rhamnolipid biosynthesis (4 reactions)
- ricinoleate biosynthesis (4 reactions)
- sapienate biosynthesis (2 reactions)
- sciadonate biosynthesis (6 reactions)
- sophorolipid biosynthesis (5 reactions)
- sphingolipid biosynthesis (mammals) (8 reactions)
- sphingolipid biosynthesis (plants) (22 reactions)
- sphingolipid biosynthesis (yeast) (14 reactions)
- sphingomyelin metabolism (3 reactions)
- stearate biosynthesis I (animals and fungi) (6 reactions)
- stearate biosynthesis II (bacteria and plants) (7 reactions)
- stearate biosynthesis III (fungi) (6 reactions)
- stearidonate biosynthesis (cyanobacteria) (1 reactions)
- sterculate biosynthesis (4 reactions)
- sterol:steryl ester interconversion (yeast) (4 reactions)
- stigma estolide biosynthesis (8 reactions)
- sulfoquinovosyl diacylglycerol biosynthesis (3 reactions)
- superpathway of (Kdo)2-lipid A biosynthesis (19 reactions)
- superpathway of cholesterol biosynthesis (107 reactions)
- superpathway of choline biosynthesis (12 reactions)
- superpathway of ergosterol biosynthesis I (58 reactions)
- superpathway of ergosterol biosynthesis II (30 reactions)
- superpathway of fatty acid biosynthesis I (E. coli) (27 reactions)
- superpathway of fatty acid biosynthesis II (plant) (47 reactions)
- superpathway of fatty acid biosynthesis initiation (E. coli) (9 reactions)
- superpathway of fatty acids biosynthesis (E. coli) (60 reactions)
- superpathway of glycosphingolipids biosynthesis (54 reactions)
- superpathway of inositol phosphate compounds (31 reactions)
- superpathway of lipopolysaccharide biosynthesis (33 reactions)
- superpathway of mycolate biosynthesis (281 reactions)
- superpathway of phosphatidylcholine biosynthesis (13 reactions)
- superpathway of phospholipid biosynthesis I (bacteria) (54 reactions)
- superpathway of phospholipid biosynthesis II (plants) (96 reactions)
- superpathway of stearidonate biosynthesis (cyanobacteria) (6 reactions)
- superpathway of unsaturated fatty acids biosynthesis (E. coli) (25 reactions)
- trans, trans-farnesyl diphosphate biosynthesis (3 reactions)
- triclosan resistance (1 reactions)
- ursodeoxycholate biosynthesis (bacteria) (2 reactions)
- vernolate biosynthesis I (5 reactions)
- vernolate biosynthesis II (2 reactions)
- vernolate biosynthesis III (3 reactions)
- very long chain fatty acid biosynthesis I (10 reactions)
- very long chain fatty acid biosynthesis II (16 reactions)
- wax esters biosynthesis I (4 reactions)
- wax esters biosynthesis II (12 reactions)
- zymosterol biosynthesis (35 reactions)